Arhgap22: innate immunity interactions
Curated in InnateDB. Organism: Mus musculus.

Arhgap22 interacts with Irf8 (physical association; Arhgap22 dna). chromatin immunoprecipitation array, macrophage, ascites, PMID 21731497